Pathway figure: Prostate cancer and HGPIN and depicting their interrelationships with the mTOR pathway
Paper: Morphoproteomic Confirmation of a Constitutively Activated mTOR Pathway in High Grade Prostatic Intraepithelial Neoplasia and Prostate Cancer. Robert E Brown, et al. Int J Clin Exp Pathol. 2008;1(4):333-342. PMC2480543, F5

Caption: A schematic composite of the complex protein circuitries identified by the authors and others [–] utilizing immunohistochemistry in cases of prostate cancer and HGPIN and depicting their interrelationships with the mTOR pathway. Specifically, downstream signaling by the tyrosine kinases, PDGFR-alpha, EGFR and IGF-IR and their signaling ligands, proceeds through the PI3′-K/Akt and ras /Raf kinase/ERK1/2 pathways. The former is facilitated in some cases by a reduction in PTEN, an inhibitor of PI3′-K and leads to phosphorylative activation of mTOR and in turn its effector, p70S6K; and the latter (p-ERK 1/2) converges on p70S6K promoting cell cycle progression. Their impact is evidenced by progressively increased proliferation indices (Ki-67 expression/ percentages) and cell proliferation. Such bipathway stimulation and signal transduction also leads to the phosphorylative inactivation of 4E-BP1 (p-4E-BP1), thereby inhibiting ((−)) 4E-BP-1 and resulting in unbound eIF4E to effect mRNA translation and the synthesis of proteins that promote cell growth and anti-apoptosis. Relatedly, p-p70S6K promotes phosphorylation of S6 ribosomal protein (p-S6) that also participates in mRNA translations. Notably, HIF-1alpha induced by mTOR signaling is relevant to VEGF production and coincides with the increased expression levels of these two protein analytes in prostate cancer and HGPIN. * indicates established immunohistochemical findings with respect to protein analytes; PDGFR: platelet-derived growth factor receptor; TGF: transforming growth factor; EGFR: epidermal growth factor receptor; IGF: insulin-like growth factor; PI3′-K: phosphatidylinositol 3-kinase; PTEN: phosphatase and tensin homologue deleted on chromosome 10; mTOR: mammalian target of rapamycin; ERK: extracellular signal-regulated kinase; HIF: hypoxia-inducible factor; VEGF: vascular endothelial growth factor; 4E-BP1: 4E-binding protein-1; eIF4E: eukaryotic initiation factor 4E.
